MNXR147558: 20alpha-hydroxy-4-pregnen-3-one:NAD+ 20-oxidoreductase

Reaction: NADH + H(+) + progesterone = (20S)-hydroxypregn-4-en-3-one + NAD(+)
Mass and charge balanced.
EC numbers: 1.1.1.149 (20alpha-hydroxysteroid dehydrogenase); 1.1.1.210 (3beta-(or 20alpha)-hydroxysteroid dehydrogenase); 1.1.1.357 (3alpha-hydroxysteroid 3-dehydrogenase); 1.1.1.51 (3(or 17)beta-hydroxysteroid dehydrogenase); 1.1.1.62 (17beta-estradiol 17-dehydrogenase)

The same reaction in each source database:
- KEGG R02207 (20alpha-hydroxy-4-pregnen-3-one:NAD+ 20-oxidoreductase): 20alpha-Hydroxy-4-pregnen-3-one + NAD+ <=> Progesterone + NADH + H+
- MetaCyc RXN-22017: 20alpha-dihydroprogesterone + NAD+ <=> progesterone + NADH + H+
- Rhea 42108: (20S)-hydroxypregn-4-en-3-one + NAD(+) = progesterone + NADH + H(+)
- SABIO-RK 2179: NAD+ + 20alpha-Hydroxy-4-pregnen-3-one = NADH + H+ + Progesterone
- ModelSEED rxn39328 (20alpha-Hydroxy-4-pregnen-3-one:NAD+ 20-oxidoreductase): NAD + (S)-20-Hydroxypregn-4-en-3-one = NADH + H+ + Progesterone
